SynGO synapse annotation of Rps27
GO-CAM causal activity model. Organism: Mus musculus.
Rationale: 18/5/2018 Pim rule: NAS_CPLX_1 rationale: Ribosomes are present in the axonal compartment (Fig.1, RL22 used as marker protein using the RiboTag mouse line; electron and fluorescence microscopy) and protein translation is shown to occur in this compartment (PMID:27321671). RS27 is a generally accepted constituent of the ribosome. No functions of RS27 are known independent from the ribosomal complex. Inference to term "ribosome (GO:0005840)" part_of "presynapse (GO:0098793)" is trivial. C_ref CC: SynGO ID #1681 ("presynaptic ribosome") P_inf CC: SynGO ID #3656 Complex membership: RS27 protein is a fixed member of the 40S ribosomal subunit complex. - Shown in crystal structure (PMID:28138070, Fig.1, name:es27) - GO annotations to "structural constituent of ribosome (GO:0003735)" (ISO and IEA). Experimental description: Title: "Comparative Study of Human and Mouse Postsynaptic Proteomes Finds High Compositional Conservation and Abundance Differences for Key Synaptic Proteins"
Gene products: Rps27

Annotated activities:
1. activity of Rps27 [author statement without traceable support, cell fractionation, mass spectrometry: PMID 23071613]
   occurs in: ribosome (part of presynapse) [PMID 23071613]
2. activity of Rps27 [author statement without traceable support, cell fractionation, mass spectrometry: PMID 23071613]
   occurs in: ribosome (part of presynapse (part of cerebral cortex)) [PMID 23071613]